MNXR104145: reaction in the MetaNetX namespace

Reaction: 3 CMP (MNXM1103302) + S3lnl3n3m2masn (MNXM165133) = 3 CMP-N-acetyl-beta-neuraminate (MNXM1103953) + Lnl3n3m2masn (MNXM164899)
Not balanced or not checked.
Compounds:
- CMP (MNXM1103302; chebi:60377), C9H12N3O8P, charge -2, SMILES NC1=NC(=O)N([C@@H]2O[C@H](COP(=O)([O-])[O-])[C@@H](O)[C@H]2O)C=C1
- S3lnl3n3m2masn (MNXM165133; biggM:s3lnl3n3m2masn)
- CMP-N-acetyl-beta-neuraminate (MNXM1103953; chebi:57812), C20H29N4O16P, charge -2, SMILES CC(=O)N[C@H]1[C@H]([C@H](O)[C@H](O)CO)O[C@](OP(=O)([O-])OC[C@H]2O[C@@H](N3C=CC(N)=NC3=O)[C@H](O)[C@@H]2O)(C(=O)[O-])C[C@@H]1O
- Lnl3n3m2masn (MNXM164899; biggM:lnl3n3m2masn)

The same reaction in each source database:
- BiGG S23TN8g: 3 H+ + 3 CMP C9H12N3O8P + S3lnl3n3m2masn[g] = 3 CMP-N-acetylneuraminate + Lnl3n3m2masn[g]
